# Probable transaldolase (gene TAL, UniProt B4RB97, HMDBP12992)

Organism: Phenylobacterium zucineum HLK1
EC: 2.2.1.2
Specific function: Transaldolase is important for the balance of metabolites in the pentose-phosphate pathway.
Domains: Transaldolase (PF00923)

## Pathways
Biosynthesis of amino acids (map01230); Biosynthesis of secondary metabolites (map01110); Carbon metabolism (map01200); Microbial metabolism in diverse environments (map01120); Pentose phosphate pathway (map00030)

## Associated metabolites
D-Erythrose

## Gene Ontology
Biological process: pentose-phosphate shunt; carbohydrate metabolic process
Cellular component: cytoplasm
Molecular function: sedoheptulose-7-phosphate:D-glyceraldehyde-3-phosphate glyceronetransferase activity; aldehyde-lyase activity

## References
PMID 18700039